Relations of Homo sapiens RNU4-38P in Comparative Toxicogenomics Database, through Pathway Commons

RNU4-38P is affected by Glyphosate [PMID 28711546]; herbicide [PMID 28711546].